Transport systems of one family in the Transporter Classification Database (β-Barrel Porins).

SomA porin Cyanobacteria SomA of Synechococcus PCC 6301
  Substrates: molecule
  Protein: O86994 - SomA - Synechococcus sp - 1 TMS - Membrane / Single-pass membrane protein
  PMIDs: 9714719

Putative HCO3-/Fe+3 porin, slr0042 gene product of 576 aas (Qiu et al. 2018).
  Example: Slr0042 of Synechocystis PCC6803 [Cyanobacteria]
  Substrates: iron(3+), hydrogencarbonate
  Protein: Q59991 - Slr0042 - Synechocystis sp. (strain PCC 6803) - 1 TMS - Membrane / Single-pass membrane protein
  PMIDs: 8905231

Major Omp, OmpM1
  Example: OmpM1 of Selenomonas sputigena [Firmicute with outer membrane]
  Substrates: molecule
  Protein: C9LVF2 - Porin; major outer membrane protein - Selenomonas sputigena ATCC 35185 - 1 TMS

Putative porin
  Example: Putative porin of Thermosinus carboxydivorans [Firmicute]
  Substrates: molecule
  Protein: A1HRI2 - S-layer domain protein domain protein - Thermosinus carboxydivorans Nor1 - 1 TMS

S-layer domain protein of 470 aas with 1 N-terminal TMS.
  Example: S-layer domain protein of Selenomonas noxia [Firmicutes]
  Substrates: molecule
  Protein: D4S693 - Putative uncharacterized protein - Selenomonas noxia ATCC 43541 - 1 TMS

Outer membrane porin homologue
  Example: OMP homologue of Veillonella atypica (E1L471) [Firmicutes]
  Substrates: molecule
  Protein: E1L471 - Putative uncharacterized protein - Veillonella atypica ACS-049-V-Sch6 - 1 TMS

Outer membrane porin homologue
  Example: OMP homologue of Megasphaera micronuciformis (E2ZDM6) [Firmicutes with outer membrane]
  Substrates: molecule
  Protein: E2ZDM6 - Putative uncharacterized protein - Megasphaera micronuciformis F0359 - 1 TMS

Outer membrane porin homologue
  Example: OMP of Anaeroglobus geminatus (G9YIN5) [Firmicutes]
  Substrates: molecule
  Protein: G9YIN5 - Putative uncharacterized protein - Anaeroglobus geminatus F0357

Putative outer membrane porin
  Example: OMP of Fischerella sp. JSC-11 (G6FN26) [Cyanobacteria]
  Substrates: molecule
  Protein: G6FN26 - Carbohydrate-selective porin OprB - Fischerella sp. JSC-11 - 1 TMS

Putative outer membrane porin
  Example: OMP of Megasphaera elsdenii (G0VLV3) [Firmicutes with an outer membrane]
  Substrates: molecule
  Protein: C6362_RS08755 (G0VLV3) - Putative uncharacterized protein - Megasphaera elsdenii DSM 20460 - 1 TMS

Arginine/agmatine porin, AaxA (Smith and Graham 2008).
  Example: AaxA of Chlamydia (Chlamydiophila) pneumoniae [Chlamydiae]
  Substrates: arginine, agmatine
  Protein: aaxA (Q9Z6M6) - Porin AaxA - Chlamydia pneumoniae (Chlamydophila pneumoniae) - Cell outer membrane / Multi-pass membrane protein

OprB homologue of 430 aas
  Example: OprB homologue of Thermovibrio ammonificans [Proteobacteria]
  Substrates: molecule
  Protein: E8T4N0 - Carbohydrate-selective porin OprB - Thermovibrio ammonificans (strain DSM 15698 / JCM 12110 / HB-1)

OprB homologue of 408 aas
  Example: OprB homologue of Coraliomargarita akajimensis [Verrucomicrobia]
  Substrates: molecule
  Protein: D5EPC3 - Carbohydrate-selective porin OprB - Coraliomargarita akajimensis (strain DSM 45221 / IAM 15411 / JCM 23193 / KCTC 12865)

OprB homologue
  Example: OprB homologue of Thermodesulfovibrio yellowstonii [Nitrospirae]
  Substrates: molecule
  Protein: B5YKN1 - Carbohydrate-selective porin, OprB family - Thermodesulfovibrio yellowstonii (strain ATCC 51303 / DSM 11347 / YP87) - 1 TMS

OprB homologue of 435 aas
  Example: OprB homologue of Terriglobus saanensis [Acidobacteria]
  Substrates: molecule
  Protein: E8V2P6 - Carbohydrate-selective porin OprB - Terriglobus saanensis (strain ATCC BAA-1853 / DSM 23119 / SP1PR4)

Putative porin, OprB, of 494 aas
  Example: OprB of Akkermansia muciniphila [Verrucomicrobia]
  Substrates: molecule
  Protein: B2UPQ8 - Carbohydrate-selective porin OprB - Akkermansia muciniphila (strain ATCC BAA-835)

Putative porin of 488 aas
  Example: Putative porin of Magnetospirillum magneticum [Proteobacteria]
  Substrates: molecule
  Protein: Q2VYV9 - Putative uncharacterized protein - Magnetospirillum magneticum (strain AMB-1 / ATCC 700264) - 1 TMS

Putative porin of 470 aas in the outer membrane of an atypical firmicute
  Example: Putative porin of Megasphaera elsdenii [Firmicutes]
  Substrates: molecule
  Protein: C6362_RS03310 (G0VM40) - Porin - Megasphaera elsdenii DSM 20460 - 1 TMS

Putative porin
  Example: Porin of Candidatus Kuenenia stuttgartiensis [Planctomycetes]
  Substrates: molecule
  Protein: Q1Q3X8 - Putative uncharacterized protein - Candidatus Kuenenia stuttgartiensis

Putative porin of 500 aas
  Example: Putative porin of Synergistes sp. 3_1_syn1 [Synergistetes]
  Substrates: molecule
  Protein: G9PU91 - Putative uncharacterized protein - Synergistes sp. 3_1_syn1 - 1 TMS

OprB of 415 aas
  Example: OprB of Pedosphaera parvula [Verrucomicrobia]
  Substrates: molecule
  Protein: B9XM37 - Carbohydrate-selective porin OprB - Pedosphaera parvula Ellin514

Carbohydrate-selective porin OprB of 405 aas
  Example: OprB of Akkermansia muciniphila [Verrucomicrobia]
  Substrates: carbohydrate
  Protein: R6J078 - Carbohydrate-selective porin OprB - Akkermansia muciniphila CAG:154 - 1 TMS

Porin (residues 250 - 433) with an N-terminal S-layer domain, SLH, residues 1 - 250 (Kalmokoff et al. 2009).
  Example: Outer membrane porin of Mitsuokella multacida
  Substrates: molecule
  Protein: C9KQR1 - Uncharacterized protein - Mitsuokella multacida DSM 20544 - 1 TMS

Major envelope protein, Mep45, of 432 aas and 1 N-terminal TMS. Mep45 contains two distinct domains: an N-terminal S-layer homologous (SLH) domain that protrudes into the periplasm and binds to peptidoglycan, and the remaining C-terminal transmembrane domain that forms a non-selective pore able to transport molecules of <600 Da (Kojima et al. 2016). The estimated pore radius is 0.58 nm; truncation of the SLH domain does not affect the channel.
  Example: Mep45 of Selenomonas ruminantium
  Substrates: molecule
  Protein: Q25BZ4 - Major envelope protein - Selenomonas ruminantium - 1 TMS

Porin of 546 aas. Capable of facilitating the uptake of ferric iron (Qiu et al. 2018).
  Example: Porin of Synechocystis sp. strain PCC 6803
  Substrates: Fe(III)-complexed siderophore
  Protein: sll0772 (P15730) - Uncharacterized protein sll0772 - Synechocystis sp. (strain ATCC 27184 / PCC 6803 / Kazusa)

Putative porin
  Example: Putative porin of Holophaga foetida [Acidobacteria]
  Substrates: molecule
  Protein: H1P259 - Uncharacterized protein - Holophaga foetida DSM 6591 - 1 TMS

Putative porin
  Example: Porin of Holophaga foetida [Acidobacteria]
  Substrates: molecule
  Protein: H1NZZ9 - Uncharacterized protein - Holophaga foetida DSM 6591 - 1 TMS

Putative porin
  Example: Porin of Holophaga foetida [Acidobacteria]
  Substrates: molecule
  Protein: H1P0L8 - Uncharacterized protein - Holophaga foetida DSM 6591 - 1 TMS

Putative porin
  Example: Porin of Fibrobacter succinogenes [Fibrobacteres]
  Substrates: molecule
  Protein: C9RM50 - Putative uncharacterized protein - Fibrobacter succinogenes (strain ATCC 19169 / S85) - 1 TMS

Putative porin
  Example: Porin of Fibrobacter succinogenes [Fibrobacteres]
  Substrates: molecule
  Protein: C9RLJ2 - Putative uncharacterized protein - Fibrobacter succinogenes (strain ATCC 19169 / S85) - 1 TMS

Putative porin
  Example: Porin of Fibrobacter succinogenes [Fibrobacteres]
  Substrates: molecule
  Protein: C9RRT7 - Putative uncharacterized protein - Fibrobacter succinogenes (strain ATCC 19169 / S85) - 1 TMS

Putative porin of 371 aas
  Example: Porin of Fibrobacter succinogenes [Fibrobacteres]
  Substrates: molecule
  Protein: D9S5M3 - Putative uncharacterized protein - Fibrobacter succinogenes (strain ATCC 19169 / S85)

Uncharacterized protein of 518 aas
  Example: UP of Chloroherpeton thalassium [Chlorobi]
  Protein: B3QVK7 - Uncharacterized protein - Chloroherpeton thalassium (strain ATCC 35110 / GB-78)

Uncharacterized protein of 704 aas with 23 putative β-strains and one N-terminal α-TMS.
  Example: UP of Flavobacterium psychrophilum [Bacteroidetes]
  Protein: A6H1F5 - Uncharacterized protein - Flavobacterium psychrophilum (strain JIP02/86 / ATCC 49511) - 1 TMS

The entry described above is The Cyanobacterial Porin (CBP) Family (TC 1.B.23).